A human disease entry

Genes
  SERPINA1 (serpin family A member 1)
  HMOX1 (heme oxygenase 1)
  MMP1 (matrix metallopeptidase 1)

Networks
  Coagulation cascade (nt06514)

Drugs
  Prednisolone sodium phosphate
  Glycopyrrolate
  Prednisone
  Roflumilast
  Salmeterol xinafoate and fluticasone propionate
  Ipratropium bromide
  Metaproterenol sulfate
  Terbutaline sulfate
  Salmeterol xinafoate
  Formoterol fumarate
  Formoterol fumarate hydrate
  Indacaterol maleate
  Olodaterol hydrochloride
  Budesonide and formoterol fumarate dihydrate
  Fluticasone furoate and vilanterol trifenatate
  Albuterol sulfate and ipratropium bromide
  Umeclidinium bromide and vilanterol
  Glycopyrronium bromide and indacaterol maleate
  Aclidinium bromide and formoterol fumarate
  Tiotropium and olodaterol
  Glycopyrrolate and formoterol
  Fluticasone furoate, umeclidinium bromide and vilanterol
  Tiotropium bromide hydrate
  Aclidinium bromide
  Umeclidinium bromide
  Revefenacin
  Ensifentrine
  Aminophylline hydrate
  Aminophylline dihydrate
  Theophylline and dextrose
  Acetylcysteine
  Arformoterol tartrate

The disease described above: Chronic obstructive pulmonary disease (COPD)
KEGG disease H01714
Also called: Emphysema
Category: Respiratory system disease

Chronic obstructive pulmonary disease (COPD) is a representative chronic inflammatory disorder of the lungs that includes chronic bronchitis and emphysema. COPD is characterized by airway inflammation and progressive airflow obstruction, most commonly caused by cigarette smoking. The major symptoms of which patients complain are cough, breathlessness, and sputum production. COPD is associated with underlying inflammation in response to chronic exposure to noxious particulates and gases and with a number of comorbid conditions. The onset of COPD generally occurs in the 6th to 8th decades of life. Early onset COPD is defined as disease onset before the age of 50 years, irrespective of smoking history. The presence of persons with early onset, severely reduced pulmonary function suggests that individuals may vary in their genetic susceptibility to the effects of smoking. Alpha-1-antitrypsin deficiency is the only proven genetic risk factor for COPD. Bronchodilators are the mainstay of treatment since they improve lung function and reduce acute exacerbations. Long-acting inhaled bronchodilators are recommended as first line treatment for patients with persistent symptoms.

Classification
  Human diseases in ICD-11 classification > 12 Diseases of the respiratory system > Certain lower respiratory tract diseases > CA22  Chronic obstructive pulmonary disease
  Pathway-based classification of diseases > Immune system > nt06514  Coagulation cascade

Comment
  See also H01103 Alpha-1-antitrypsin (A1AT) deficiency

Cross-references
  ICD-11: CA22
  MeSH: D029424
  OMIM: 606963

References
  Smith J and Woodcock A. Cough and its importance in COPD. Int J Chron Obstruct Pulmon Dis 1:305-14 (2006) doi:10.2147/copd.2006.1.3.305
  Tsuchida T et al. Pathologically confirmed, early-onset, severe chronic obstructive pulmonary disease. Intern Med 51:3411-4 (2012) doi:10.2169/internalmedicine.51.8331
  Silverman EK et al. Genetic epidemiology of severe, early-onset chronic obstructive pulmonary disease. Risk to relatives for airflow obstruction and chronic bronchitis. Am J Respir Crit Care Med 157:1770-8 (1998) PMID:9620904
  Yamada N et al. Microsatellite polymorphism in the heme oxygenase-1 gene promoter is associated with susceptibility to emphysema. Am J Hum Genet 66:187-95 (2000) doi:10.1086/302729
  Joos L et al. The role of matrix metalloproteinase polymorphisms in the rate of decline in lung function. Hum Mol Genet 11:569-76 (2002) doi:10.1093/hmg/11.5.569
